AT1G68110, putative clathrin assembly protein (Arabidopsis thaliana)
============================================================

Lipid-related gene in the LIPID MAPS Proteome Database (LMP011180). Gene ID 843139. UniProt Q9C9X5.

Synonyms: T23K23.4; T23K23_4
Alternate names: putative clathrin assembly protein
Similarity: Contains 1 ENTH (epsin N-terminal homology) domain. {ECO:0000255 PROSITE-ProRule:PRU00243}.
Subcellular Location: Membrane, clathrin-coated pit {ECO:0000250}. Golgi apparatus {ECO:0000250}. Cytoplasmic vesicle, clathrin- coated vesicle {ECO:0000250}. Note=Colocalized with clathrin in the Golgi area. {ECO:0000250}.
GO function: 1-phosphatidylinositol binding (IEA)
GO process: clathrin coat assembly (IEA); endocytosis (IEA)
GO component: clathrin coat (IEA); coated pit (IEA); cytoplasmic vesicle (IEA); Golgi apparatus (IEA)
Domains: AP180 N-terminal homology (ANTH) domain; ENTH_VHS; Epsin-like_N; Phosphoinositide-binding clathrin adaptor, domain 2